Organism: Mus musculus
Source: CORUM
Cell line: N2a cells; ESb-MP cells
Purification: coimmunoprecipitation
Reference: PMID 2295683

Subunits (2):
- L1cam (L1 cell adhesion molecule): Neural cell adhesion molecule L1
- Ncam1 (neural cell adhesion molecule 1): Neural cell adhesion molecule 1

Complex: L1cam-Ncam1 complex
The neural cell adhesion molecules L1 and N-CAM interact functionally by formation of a complex. This interaction depends on appropriate carbohydrate structures.
Synonyms: L1-Ncam complex
Functions: cell adhesion; neuron cell-cell adhesion
